Nr1d2 (MGI:MGI:2449205)
Organism: Mus musculus
Type: Gene Ontology causal activity model

Annotated activities:
- Nr1d2 has DNA binding [direct assay: PMID 7838158]
- Nr1d2 has DNA-binding transcription factor activity [direct assay: PMID 7838156]
- Nr1d2 acts causally upstream of or within regulation of DNA-templated transcription [direct assay: PMID 7838158]
- Nr1d2 has protein binding; input Irf8 [physical interaction: PMID 25331958]